EC 3.5.2.6: beta-lactamase (BRENDA) (part 33 of 44)
Reaction: A beta-lactam + H2O = a substituted beta-amino acid

kcat/KM (continued):
- 2000 mM-1 s-1 for doripenem (pH 7.2, 25°C, recombinant enzyme); Escherichia coli [Makena 2015]
- 21.3 mM-1 s-1 for 3-([[(2S)-3-(benzylamino)-2-methyl-3-oxopropanoyl]oxy]methyl)benzoic acid (pH 7.5, 25°C); Enterobacter cloacae [Adediran 2010]
- 210 mM-1 s-1 for ceftazidime (pH 7.2, 25°C, recombinant enzyme); Escherichia coli [Makena 2015]
- 210 mM-1 s-1 for penicillin G (mutant R61H/E64H/43H, 25°C, pH not specified in the publication); Escherichia coli [Mathieu 2010]
- 217.4 mM-1 s-1 for ticarcillin (pH 8.0, 30°C, recombinant wild-type enzyme); Mycolicibacterium smegmatis [Bansal 2017]
- 220 mM-1 s-1 for cefoxitin (pH 7.2, 25°C, recombinant enzyme); Escherichia coli [Makena 2015]
- 220 mM-1 s-1 for Imipenem (pH 7.4, 22°C, T237A mutant enzyme); plasmid pBC [Papp-Wallace 2010]
- 2200 mM-1 s-1 for ertapenem (pH 7.5, 37°C); Pseudomonas aeruginosa [Santella 2011]
- 2200 mM-1 s-1 for Imipenem (pH 7.2, 25°C, recombinant enzyme); Escherichia coli [Makena 2015]
- 23 mM-1 s-1 for cephaloridine (mutant enzyme W154A, 25°C, pH 7, in presence of 50 mM sodium bicarbonate); plasmid pGEM-T-easy [Baurin 2009]
- 230 mM-1 s-1 for biapenem (pH 7.0, 25°C); Pseudomonas aeruginosa [Lassaux 2011]
- 230 mM-1 s-1 for cefotaxime (pH 7.5, 30°C); Pseudomonas aeruginosa [Borgianni 2011]
- 230 mM-1 s-1 for cefoxitin (pH 7.2, 25°C, recombinant enzyme); Klebsiella pneumoniae [Makena 2015]
- 230 mM-1 s-1 for ceftazidime (pH 7.2, 25°C, recombinant enzyme); Klebsiella pneumoniae [Makena 2015]
- 230 mM-1 s-1 for cephalothin (pH 7.0, 30°C); Klebsiella pneumoniae [Docquier 2009]
- 2300 mM-1 s-1 for ampicillin (pH 7.2, 25°C, recombinant enzyme); Escherichia coli [Makena 2015]
- 2300 mM-1 s-1 for cefuroxime (pH 7.5, 37°C); Pseudomonas aeruginosa [Santella 2011]
- 2300 mM-1 s-1 for Imipenem (pH 7.2, 25°C, recombinant enzyme); Escherichia coli [Makena 2015]
- 23000 mM-1 s-1 for Imipenem (pH 7.0, 25°C); Pseudomonas aeruginosa [Lassaux 2011]
- 2400 mM-1 s-1 for ampicillin (pH 7.0, 30°C); Klebsiella pneumoniae [Docquier 2009]
- 2400 mM-1 s-1 for Imipenem (pH 7.5, 30°C); Pseudomonas aeruginosa [Borgianni 2011]
- 245 mM-1 s-1 for 3-([[(2R)-3-(benzylamino)-2-methyl-3-oxopropanoyl]oxy]methyl)benzoic acid (pH 7.5, 25°C); Enterobacter cloacae [Adediran 2010]
- 25 mM-1 s-1 for benzylpenicillin (mutant enzyme W154F, 25°C, pH 7, in presence of 50 mM sodium bicarbonate); plasmid pGEM-T-easy [Baurin 2009]
- 250 mM-1 s-1 for ertapenem (pH 7.2, 37°C, recombinant enzyme, in presence of NaCl); Aliivibrio salmonicida [Kristiansen 2015]
- 2500 mM-1 s-1 for Imipenem (pH 7.5, 37°C); Pseudomonas aeruginosa [Santella 2011]
- 2511.1 mM-1 s-1 for cephalothin (pH 7.5, 25°C, recombinant His-tagged wild-type enzyme); Klebsiella pneumoniae [Kumar 2018]
- 25860 mM-1 s-1 for cephalothin (pH and temperature not specified in the publication); Pseudomonas luteola [Doublet 2010]
- 26 mM-1 s-1 for cefepime (pH 7.0, 30°C); Aeromonas enteropelogenes [De Luca 2010]
- 260 mM-1 s-1 for cefotaxime (pH 7.4, 22°C, T237S mutant enzyme); plasmid pBC [Papp-Wallace 2010]
- 260 mM-1 s-1 for ceftazidime (pH 7.2, 25°C, recombinant enzyme); Escherichia coli [Makena 2015]
- 2600 mM-1 s-1 for ampicillin (pH 7.2, 25°C, recombinant enzyme); Escherichia coli [Makena 2015]
- 2600 mM-1 s-1 for cefalotin (pH 7.2, 25°C, recombinant enzyme); Klebsiella pneumoniae [Makena 2015]
- 2600 mM-1 s-1 for meropenem (pH 7.2, 25°C, recombinant enzyme); Escherichia coli [Makena 2015]
- 270 mM-1 s-1 for cefpirome (pH 7.0, 30°C); Aeromonas enteropelogenes [De Luca 2010]
- 2700 mM-1 s-1 for piperacillin (pH 7.0, 30°C); Aeromonas enteropelogenes [De Luca 2010]
- 272.7 mM-1 s-1 for amoxicillin (pH 8.0, 30°C, recombinant wild-type enzyme); Mycolicibacterium smegmatis [Bansal 2017]
- 2739 mM-1 s-1 for cephalothin (pH 7.0, 22°C, mutant enzyme G240H); plasmid pQE32Chl17 [De Wals 2009]
- 28.6 mM-1 s-1 for cephalexin (pH 7.0, 25°C); Bacillus anthracis [Schlesinger 2011]
- 2800 mM-1 s-1 for ampicillin (pH 7.2, 25°C, recombinant enzyme); Escherichia coli [Makena 2015]
- 29 mM-1 s-1 for penicillin G (mutant E166C, pH 7.0, 22°C); Bacillus licheniformis [Wong 2011]
- 2900 mM-1 s-1 for ampicillin (pH 7.2, 25°C, recombinant enzyme); Escherichia coli [Makena 2015]
- 2900 mM-1 s-1 for cefoxitin (pH 7.5, 37°C); Pseudomonas aeruginosa [Santella 2011]
- 2900 mM-1 s-1 for Imipenem (pH 7.2, 25°C, recombinant enzyme); Escherichia coli [Makena 2015]
- 29000 mM-1 s-1 for ampicillin (pH and temperature not specified in the publication, wild-type enzyme); plasmid pBG66 [Brown 2009]
- 3 mM-1 s-1 for Imipenem (30°C, pH not specified in the publication); Acinetobacter bereziniae [Bonnin 2012]
- 3.1 mM-1 s-1 for cefazolin (pH 7.0, 30°C); Aeromonas enteropelogenes [De Luca 2010]
- 3.16 mM-1 s-1 for (6R,7R)-3-[(acetyloxy)methyl]-7-(formylamino)-8-oxo-5-thia-1-azabicyclo[4.2.0]oct-2-ene-2-carboxylate (pH and temperature not specified in the publication); Escherichia coli [Ganta 2009]
- 3.16 mM-1 s-1 for cefepime (pH 7.0, 25°C); Serratia fonticola [Fonseca 2011]
- 3.3 mM-1 s-1 for ampicillin (mutant enzyme W154G, 25°C, pH 7, in presence of 50 mM sodium bicarbonate); plasmid pGEM-T-easy [Baurin 2009]
- 3.3 mM-1 s-1 for cefepime (pH 7.2, 37°C, recombinant enzyme); Aliivibrio salmonicida [Kristiansen 2015]
- 3.4 mM-1 s-1 for cefoxitin (pH 7.2, 37°C, recombinant enzyme); Aliivibrio salmonicida [Kristiansen 2015]
- 30 mM-1 s-1 for nitrocefin (mutant enzyme W154F, 25°C, pH 7, in presence of 50 mM sodium bicarbonate); plasmid pGEM-T-easy [Baurin 2009]
- 30.73 mM-1 s-1 for piperacillin (pH 7.5, 25°C, recombinant His-tagged mutant E164A); Klebsiella pneumoniae [Kumar 2018]
- 3000 mM-1 s-1 for ampicillin (pH 7.2, 25°C, recombinant enzyme); Escherichia coli [Makena 2015]
- 3000 mM-1 s-1 for Oxacillin (wild-type, 25°C, pH 7, in presence of 1.1 mM sodium bicarbonate); plasmid pGEM-T-easy [Baurin 2009]
- 3000 mM-1 s-1 for Oxacillin (wild-type, 25°C, pH 7, in presence of 50 mM sodium bicarbonate); plasmid pGEM-T-easy [Baurin 2009]
- 3100 mM-1 s-1 for benzylpenicillin (pH 7.0, 25°C); Pseudomonas aeruginosa [Lassaux 2011]
- 3100 mM-1 s-1 for cephalothin (pH 7.4, 22°C, wild-type enzyme); plasmid pBC [Papp-Wallace 2010]
- 3100 mM-1 s-1 for nitrocefin (pH 7.2, 25°C, recombinant enzyme); Escherichia coli [Makena 2015]
- 31000 mM-1 s-1 for nitrocefin (pH 7.0, 25°C); Pseudomonas aeruginosa [Lassaux 2011]
- 320 mM-1 s-1 for cephalothin (mutant enzyme W154F, 25°C, pH 7, in presence of 50 mM sodium bicarbonate); plasmid pGEM-T-easy [Baurin 2009]
- 3300 mM-1 s-1 for carbenicillin (pH 7.0, 25°C); Pseudomonas aeruginosa [Lassaux 2011]
- 3300 mM-1 s-1 for piperacillin (pH 7.0, 30°C); Klebsiella pneumoniae [Lee 2011]
- 34.96 mM-1 s-1 for ampicillin (pH 7.5, 25°C, recombinant His-tagged mutant E164A); Klebsiella pneumoniae [Kumar 2018]
- 3400 mM-1 s-1 for piperacillin (pH 7.4, 22°C, wild-type enzyme); plasmid pBC [Papp-Wallace 2010]
- 34000 mM-1 s-1 for penicillin G (pH and temperature not specified in the publication, wild-type enzyme); plasmid pBG66 [Brown 2009]
- 35 mM-1 s-1 for cephalothin (mutant enzyme W154H, 25°C, pH 7, in presence of 50 mM sodium bicarbonate); plasmid pGEM-T-easy [Baurin 2009]
- 3500 mM-1 s-1 for piperacillin (pH 7.4, 22°C, T237A mutant enzyme); plasmid pBC [Papp-Wallace 2010]
- 35000 mM-1 s-1 for cefoxitin (pH 7.0, 30°C); Aeromonas enteropelogenes [De Luca 2010]
- 36.23 mM-1 s-1 for ampicillin (pH 7.5, 25°C, recombinant His-tagged mutant E162A); Klebsiella pneumoniae [Kumar 2018]
- 360 mM-1 s-1 for ticarcillin (pH and temperature not specified in the publication); Pseudomonas luteola [Doublet 2010]
- 3600 mM-1 s-1 for cephalothin (pH 7.4, 22°C, T237S mutant enzyme); plasmid pBC [Papp-Wallace 2010]
- 36000 mM-1 s-1 for cephalotin (pH 7.0, 25°C); Pseudomonas aeruginosa [Lassaux 2011]
- 36334.3 mM-1 s-1 for amoxicillin (pH 7.5, 25°C, recombinant His-tagged wild-type enzyme); Klebsiella pneumoniae [Kumar 2018]
- 370 mM-1 s-1 for Imipenem (pH 7.0, 30°C); Klebsiella pneumoniae [Docquier 2009]
- 3700 mM-1 s-1 for (6R,7R)-3-[(acetyloxy)methyl]-7-(formylamino)-8-oxo-5-thia-1-azabicyclo[4.2.0]oct-2-ene-2-carboxylate (pH and temperature not specified in the publication); Enterobacter cloacae [Ganta 2009]
- 38 mM-1 s-1 for amoxicillin (30°C, pH not specified in the publication); Acinetobacter bereziniae [Bonnin 2012]
- 380 mM-1 s-1 for ampicillin (pH 7.5, 37°C); Pseudomonas aeruginosa [Santella 2011]
- 380 mM-1 s-1 for cephalothin (wild-type, 25°C, pH 7, in presence of 50 mM sodium bicarbonate); plasmid pGEM-T-easy [Baurin 2009]
- 3800 mM-1 s-1 for cefuroxime (pH 7.0, 30°C); Aeromonas enteropelogenes [De Luca 2010]
- 3870 mM-1 s-1 for penicillin G (pH and temperature not specified in the publication); Pseudomonas luteola [Doublet 2010]
- 390 mM-1 s-1 for ticarcillin (pH not specified in the publication, 30°C, recombinant enzyme); Pseudomonas otitidis [Borgianni 2015]
- 3998.3 mM-1 s-1 for cefoperazone (pH 7.5, 25°C, recombinant His-tagged wild-type enzyme); Klebsiella pneumoniae [Kumar 2018]
- 4 mM-1 s-1 for cefoxitin (pH 7.2, 25°C); Achromobacter sp. sallbros1 [El Salabi 2012]
- 4.2 mM-1 s-1 for Oxacillin (mutant enzyme W154A, 25°C, pH 7, in presence of 1.1 mM sodium bicarbonate); plasmid pGEM-T-easy [Baurin 2009]
- 4.31 mM-1 s-1 for cefotaxime (pH 8.0, 30°C, recombinant wild-type enzyme); Mycolicibacterium smegmatis [Bansal 2017]
- 4.4 mM-1 s-1 for cefotaxime (pH 7.0, 22°C, mutant enzyme G240H); plasmid pQE32Chl17 [De Wals 2009]
- 4.6 mM-1 s-1 for cefazolin (pH 7.0, 30°C); Aeromonas enteropelogenes [De Luca 2010]
- 40 mM-1 s-1 for aztreonam (pH and temperature not specified in the publication); Pseudomonas luteola [Doublet 2010]
- 40 mM-1 s-1 for ceftazidime (pH and temperature not specified in the publication); Pseudomonas luteola [Doublet 2010]
- 40 mM-1 s-1 for nitrocefin (mutant enzyme W154G, 25°C, pH 7, in presence of 1.1 mM sodium bicarbonate); plasmid pGEM-T-easy [Baurin 2009]
- 40 mM-1 s-1 for Oxacillin (mutant enzyme W154G, 25°C, pH 7, in presence of 50 mM sodium bicarbonate); plasmid pGEM-T-easy [Baurin 2009]
- 40 mM-1 s-1 for penicillin G (mutant E166C, carrying 6-bromoacetyl-2-dimethylaminonaphthalene label, pH 7.0, 22°C); Bacillus licheniformis [Wong 2011]
- 400 mM-1 s-1 for cephalothin (wild-type, 25°C, pH 7, in presence of 1.1 mM sodium bicarbonate); plasmid pGEM-T-easy [Baurin 2009]
- 4000 mM-1 s-1 for cephalotin (pH 7.5, 30°C); Pseudomonas aeruginosa [Borgianni 2011]
- 4000 mM-1 s-1 for piperacillin (pH 7.4, 22°C, T237S mutant enzyme); plasmid pBC [Papp-Wallace 2010]
- 4100 mM-1 s-1 for ampicillin (pH 7.2, 25°C, recombinant enzyme); Klebsiella pneumoniae [Makena 2015]
- 4100 mM-1 s-1 for cefalotin (pH 7.2, 25°C, recombinant enzyme); Escherichia coli [Makena 2015]
- 4100 mM-1 s-1 for Imipenem (pH 7.2, 25°C, recombinant enzyme); Escherichia coli [Makena 2015]
- 4100 mM-1 s-1 for meropenem (pH 7.2, 25°C, recombinant enzyme); Escherichia coli [Makena 2015]
- 4200 mM-1 s-1 for ampicillin (pH 7.0, 30°C); Klebsiella pneumoniae [Lee 2011]
- 4200 mM-1 s-1 for meropenem (pH 7.2, 25°C, recombinant enzyme); Escherichia coli [Makena 2015]
- 428 mM-1 s-1 for cephalothin (pH 7.0, 22°C, wild-type enzyme); plasmid pQE32Chl17 [De Wals 2009]
- 43.96 mM-1 s-1 for amoxicillin (pH 7.5, 25°C, recombinant His-tagged mutant E162A); Klebsiella pneumoniae [Kumar 2018]
- 4300 mM-1 s-1 for meropenem (pH 7.2, 25°C, recombinant enzyme); Escherichia coli [Makena 2015]
- 437 mM-1 s-1 for penicillin G (mutant M182T/T195S/A224V, 25°C, pH not specified in the publication); Escherichia coli [Mathieu 2010]
- 44.17 mM-1 s-1 for piperacillin (pH 7.5, 25°C, recombinant His-tagged mutant E162A); Klebsiella pneumoniae [Kumar 2018]
- 440 mM-1 s-1 for cefepime (pH 7.5, 30°C); Pseudomonas aeruginosa [Borgianni 2011]
- 4500 mM-1 s-1 for doripenem (pH 7.2, 25°C, recombinant enzyme); Escherichia coli [Makena 2015]
- 45000 mM-1 s-1 for (6R,7R)-3-[(acetyloxy)methyl]-8-oxo-7-[(thiophen-2-ylacetyl)amino]-5-thia-1-azabicyclo[4.2.0]oct-2-ene-2-carboxylate (pH and temperature not specified in the publication); Enterobacter cloacae [Ganta 2009]
- 46 mM-1 s-1 for piperacillin (pH 7.2, 25°C); Achromobacter sp. sallbros1 [El Salabi 2012]
- 4600 mM-1 s-1 for cefalotin (pH 7.2, 25°C, recombinant enzyme); Escherichia coli [Makena 2015]
- 47 mM-1 s-1 for Cloxacillin (mutant enzyme W154A, 25°C, pH 7, in presence of 50 mM sodium bicarbonate); plasmid pGEM-T-easy [Baurin 2009]
- 470 mM-1 s-1 for cephalothin (pH 7.4, 22°C, wild-type enzyme SHV-1); synthetic construct [Drawz 2009]
- 470.1 mM-1 s-1 for carbenicillin (pH 8.0, 30°C, recombinant wild-type enzyme); Mycolicibacterium smegmatis [Bansal 2017]
- 4762 mM-1 s-1 for benzylpenicillin (pH 7.0, 22°C, mutant enzyme G240H); plasmid pQE32Chl17 [De Wals 2009]
- 49.51 mM-1 s-1 for amoxicillin (pH 7.5, 25°C, recombinant His-tagged mutant E164A); Klebsiella pneumoniae [Kumar 2018]
- 4900 mM-1 s-1 for meropenem (pH 7.2, 25°C, recombinant enzyme); Escherichia coli [Makena 2015]
- 4900 mM-1 s-1 for panipenem (pH not specified in the publication, 30°C, recombinant enzyme); Pseudomonas otitidis [Borgianni 2015]
- 5 mM-1 s-1 for cephalothin (mutant enzyme W154G, 25°C, pH 7, in presence of 1.1 mM sodium bicarbonate); plasmid pGEM-T-easy [Baurin 2009]
- 5 mM-1 s-1 for ticarcillin (30°C, pH not specified in the publication); Acinetobacter bereziniae [Bonnin 2012]
- 5.48 mM-1 s-1 for cefoperazone (pH 7.5, 25°C, recombinant His-tagged mutant E162A); Klebsiella pneumoniae [Kumar 2018]
- 5.5 mM-1 s-1 for nitrocefin (mutant enzyme W154A, 25°C, pH 7, in presence of 1.1 mM sodium bicarbonate); plasmid pGEM-T-easy [Baurin 2009]
- 5000 mM-1 s-1 for nitrocefin (pH 7.4, 22°C, wild-type enzyme SHV-1); synthetic construct [Drawz 2009]
- 505 mM-1 s-1 for meropenem (pH 7.0, 25°C); Serratia fonticola [Fonseca 2011]
- 5200 mM-1 s-1 for meropenem (pH 7.2, 25°C, recombinant enzyme); Klebsiella pneumoniae [Makena 2015]
- 52000 mM-1 s-1 for nitrocefin (wild-type, 25°C, pH 7, in presence of 1.1 mM sodium bicarbonate); plasmid pGEM-T-easy [Baurin 2009]
- 5250 mM-1 s-1 for cefotaxime (pH and temperature not specified in the publication); Pseudomonas luteola [Doublet 2010]
- 53 mM-1 s-1 for Oxacillin (mutant enzyme W154H, 25°C, pH 7, in presence of 1.1 mM sodium bicarbonate); plasmid pGEM-T-easy [Baurin 2009]
- 531 mM-1 s-1 for cefazolin (pH 7.0, 22°C, wild-type enzyme); plasmid pQE32Chl17 [De Wals 2009]
- 54 mM-1 s-1 for ertapenem (pH 7.2, 37°C, recombinant enzyme); Aliivibrio salmonicida [Kristiansen 2015]
- 5400 mM-1 s-1 for doripenem (pH 7.2, 25°C, recombinant enzyme); Escherichia coli [Makena 2015]
- 54000 mM-1 s-1 for penicillin G (wild-type, pH 7.0, 22°C); Bacillus licheniformis [Wong 2011]
- 55 mM-1 s-1 for benzyl [[(2S)-2-hydroxy-4-phenylbutanoyl]oxy]carbamate (pH not specified in the publication, temperature not specified in the publication); Enterobacter cloacae [Pelto 2010]
- 5578 mM-1 s-1 for ampicillin (pH and temperature not specified in the publication); Acinetobacter sp. [Drawz 2010]
- 5578 mM-1 s-1 for ampicillin (pH and temperature not specified in the publication, OXA-1 beta-lactamase); plasmid RGN238 [Drawz 2010]
- 5600 mM-1 s-1 for nitrocefin (pH 7.2, 25°C, recombinant enzyme); Escherichia coli [Makena 2015]
- 57 mM-1 s-1 for benzylpenicillin (mutant enzyme W154H, 25°C, pH 7, in presence of 50 mM sodium bicarbonate); plasmid pGEM-T-easy [Baurin 2009]
- 5800 mM-1 s-1 for Imipenem (pH 7.2, 25°C, recombinant enzyme); Escherichia coli [Makena 2015]
- 5900 mM-1 s-1 for nitrocefin (pH 7.2, 25°C, recombinant enzyme); Klebsiella pneumoniae [Makena 2015]
- 6 mM-1 s-1 for ertapenem (pH 7.5, 30°C); Pseudomonas aeruginosa [Borgianni 2011]
- 6.2 mM-1 s-1 for meropenem (pH 7.0, 30°C); Klebsiella pneumoniae [Docquier 2009]
- 6.6 mM-1 s-1 for temocillin (pH 7.0, 30°C); Klebsiella pneumoniae [Docquier 2009]
- 600 mM-1 s-1 for ceftazidime (pH 7.5, 37°C); Pseudomonas aeruginosa [Santella 2011]
- 6000 mM-1 s-1 for benzylpenicillin (wild-type, 25°C, pH 7, in presence of 50 mM sodium bicarbonate); plasmid pGEM-T-easy [Baurin 2009]
- 6000 mM-1 s-1 for cefuroxime (pH 7.0, 25°C); Pseudomonas aeruginosa [Lassaux 2011]
- 6000 mM-1 s-1 for doripenem (pH 7.2, 25°C, recombinant enzyme); Escherichia coli [Makena 2015]
- 6000 mM-1 s-1 for Imipenem (pH not specified in the publication, 30°C, recombinant enzyme); Pseudomonas otitidis [Borgianni 2015]
- 61.6 mM-1 s-1 for Oxacillin (pH 8.0, 30°C, recombinant wild-type enzyme); Mycolicibacterium smegmatis [Bansal 2017]
- 6100 mM-1 s-1 for cefalotin (pH 7.2, 25°C, recombinant enzyme); Escherichia coli [Makena 2015]
- 6100 mM-1 s-1 for nitrocefin (pH 7.2, 25°C, recombinant enzyme); Escherichia coli [Makena 2015]
- 6100 mM-1 s-1 for nitrocefin (pH 7.5, 30°C); Pseudomonas aeruginosa [Borgianni 2011]
- 620 mM-1 s-1 for benzylpenicillin (pH 7.5, 30°C); Pseudomonas aeruginosa [Borgianni 2011]
- 6200 mM-1 s-1 for ampicillin (wild-type, 25°C, pH 7, in presence of 50 mM sodium bicarbonate); plasmid pGEM-T-easy [Baurin 2009]
- 630 mM-1 s-1 for ampicillin (pH 7.5, 30°C); Pseudomonas aeruginosa [Borgianni 2011]
- 6300 mM-1 s-1 for nitrocefin (pH 7.2, 25°C, recombinant enzyme); Escherichia coli [Makena 2015]
- 642 mM-1 s-1 for Imipenem (pH 7.0, 25°C); Serratia fonticola [Fonseca 2011]
- 6700 mM-1 s-1 for cefuroxime (pH 7.0, 30°C); Klebsiella pneumoniae [Lee 2011]
- 6800 mM-1 s-1 for doripenem (pH not specified in the publication, 30°C, recombinant enzyme); Pseudomonas otitidis [Borgianni 2015]
- 69 mM-1 s-1 for 3-[[(2S)-2-hydroxy-3-phenylpropanoyl]oxy]benzoic acid (pH not specified in the publication, temperature not specified in the publication); Enterobacter cloacae [Pelto 2010]
- 7 mM-1 s-1 for ceftriaxone (pH 7.0, 30°C); Aeromonas enteropelogenes [De Luca 2010]
- 7.01 mM-1 s-1 for (6R,7Z)-3-[(acetyloxy)methyl]-7-(hydroxyimino)-8-oxo-5-thia-1-azabicyclo[4.2.0]oct-2-ene-2-carboxylate (pH and temperature not specified in the publication); Enterobacter cloacae [Ganta 2009]
- 7.18 mM-1 s-1 for carbenicillin (pH 7.0, 25°C); Serratia fonticola [Fonseca 2011]
- 7.33 mM-1 s-1 for cefoperazone (pH 7.5, 25°C, recombinant His-tagged mutant E164A); Klebsiella pneumoniae [Kumar 2018]
- 7.5 mM-1 s-1 for benzyl [[(2S)-2-hydroxy-2-phenylacetyl]oxy]carbamate (pH not specified in the publication, temperature not specified in the publication); Enterobacter cloacae [Pelto 2010]
- 7.72 mM-1 s-1 for cephalothin (pH 7.5, 25°C, recombinant His-tagged mutant E162A); Klebsiella pneumoniae [Kumar 2018]
- 7.9 mM-1 s-1 for 3-([3-dibenzylamino-3-oxopropanoyl]oxy)benzoic acid (pH 7.5, 25°C); Enterobacter cloacae [Adediran 2010]
- 700 mM-1 s-1 for cefotaxime (pH 7.4, 22°C, wild-type enzyme); plasmid pBC [Papp-Wallace 2010]
- 700 mM-1 s-1 for Oxacillin (mutant enzyme W154H, 25°C, pH 7, in presence of 50 mM sodium bicarbonate); plasmid pGEM-T-easy [Baurin 2009]
- 7000 mM-1 s-1 for ampicillin (pH 7.4, 22°C, wild-type enzyme SHV-1); synthetic construct [Drawz 2009]
- 71 mM-1 s-1 for ampicillin (pH 7.0, 25°C); Pseudomonas aeruginosa [Lassaux 2011]
- 7400 mM-1 s-1 for meropenem (pH 7.2, 25°C, recombinant enzyme); Escherichia coli [Makena 2015]
- 7500 mM-1 s-1 for nitrocefin (pH 7.2, 25°C, recombinant enzyme); Escherichia coli [Makena 2015]
- 7600 mM-1 s-1 for Imipenem (pH 7.2, 25°C, recombinant enzyme); Klebsiella pneumoniae [Makena 2015]
- 770 mM-1 s-1 for ceftazidime (pH 7.5, 30°C); Pseudomonas aeruginosa [Borgianni 2011]
- 7700 mM-1 s-1 for nitrocefin (pH 7.0, 30°C); Klebsiella pneumoniae [Docquier 2009]
- 7900 mM-1 s-1 for cephalotin (pH 7.0, 30°C); Klebsiella pneumoniae [Lee 2011]
- 8 mM-1 s-1 for ampicillin (30°C, pH not specified in the publication); Acinetobacter bereziniae [Bonnin 2012]
- 8.5 mM-1 s-1 for Imipenem (pH 7.2, 37°C, recombinant enzyme); Aliivibrio salmonicida [Kristiansen 2015]
- 8.81 mM-1 s-1 for cephalexin (pH 8.0, 30°C, recombinant wild-type enzyme); Mycolicibacterium smegmatis [Bansal 2017]
- 80 mM-1 s-1 for benzylpenicillin (mutant enzyme W154H, 25°C, pH 7, in presence of 1.1 mM sodium bicarbonate); plasmid pGEM-T-easy [Baurin 2009]
- 80 mM-1 s-1 for piperacillin (30°C, pH not specified in the publication); Acinetobacter bereziniae [Bonnin 2012]
- 800 mM-1 s-1 for cephalothin (pH and temperature not specified in the publication, wild-type enzyme); plasmid pBG66 [Brown 2009]
- 809 mM-1 s-1 for penicillin G (pH 7.0, 25°C); Bacillus anthracis [Schlesinger 2011]
- 810 mM-1 s-1 for cephalotin (pH 7.5, 37°C); Pseudomonas aeruginosa [Santella 2011]
- 8100 mM-1 s-1 for ampicillin (pH not specified in the publication, 30°C, recombinant enzyme); Pseudomonas otitidis [Borgianni 2015]
- 8238.8 mM-1 s-1 for penicillin G (pH 8.0, 30°C, recombinant wild-type enzyme); Mycolicibacterium smegmatis [Bansal 2017]
- 85.1 mM-1 s-1 for (6R,7R)-3-[(acetyloxy)methyl]-8-oxo-7-[(thiophen-2-ylacetyl)amino]-5-thia-1-azabicyclo[4.2.0]oct-2-ene-2-carboxylate (pH and temperature not specified in the publication); Escherichia coli [Ganta 2009]
- 8600 mM-1 s-1 for doripenem (pH 7.2, 25°C, recombinant enzyme); Escherichia coli [Makena 2015]
- 8700 mM-1 s-1 for nitrocefin (pH 7.4, 22°C, wild-type enzyme); plasmid pBC [Papp-Wallace 2010]
- 875 mM-1 s-1 for meropenem (pH 7.0, 25°C); Pseudomonas aeruginosa [Lassaux 2011]
- 880 mM-1 s-1 for ampicillin (pH 7.0, 30°C); Aeromonas enteropelogenes [De Luca 2010]
- 8900 mM-1 s-1 for cephalothin (pH not specified in the publication, 30°C, recombinant enzyme); Pseudomonas otitidis [Borgianni 2015]
- 9 mM-1 s-1 for Imipenem (pH 7.2, 25°C); Achromobacter sp. sallbros1 [El Salabi 2012]
- 900 mM-1 s-1 for ampicillin (wild-type, 25°C, pH 7, in presence of 1.1 mM sodium bicarbonate); plasmid pGEM-T-easy [Baurin 2009]
- 900 mM-1 s-1 for cefotaxime (pH not specified in the publication, 30°C, recombinant enzyme); Pseudomonas otitidis [Borgianni 2015]
- 900 mM-1 s-1 for cephalothin (pH 7.4, 22°C, T237A mutant enzyme); plasmid pBC [Papp-Wallace 2010]
- 9000 mM-1 s-1 for piperacillin (pH 7.4, 22°C, wild-type enzyme SHV-1); synthetic construct [Drawz 2009]
- 91.6 mM-1 s-1 for meropenem (pH 7.2, 37°C, recombinant enzyme); Aliivibrio salmonicida [Kristiansen 2015]
- 920 mM-1 s-1 for ceftazidime (pH 7.0, 30°C); Aeromonas enteropelogenes [De Luca 2010]
- 9200 mM-1 s-1 for Imipenem (pH 7.2, 25°C, recombinant enzyme); Escherichia coli [Makena 2015]
- 9300 mM-1 s-1 for cephalexin (pH 7.0, 30°C); Aeromonas enteropelogenes [De Luca 2010]
- 950 mM-1 s-1 for penicillin G (wild-type, 25°C, pH not specified in the publication); Escherichia coli [Mathieu 2010]

Specific activity:
- The specific activity of purified BCL-1, measured with 0.1 mM of cephalothin as the substrate, was 35 units/mg of protein with a 26fold purification factor; Alkalihalobacillus clausii [Girlich 2007]
- 0.0216 µmol/min/mg (using nitrocefin as a substrate); Acinetobacter baylyi [Beceiro 2007]
- 0.0462 µmol/min/mg; Pseudomonas putida [Koh 2008]
- 0.159 µmol/min/mg; Acinetobacter pittii [Beceiro 2004]
- 0.36 µmol/min/mg (crude extract); Neisseria gonorrhoeae [de Castillo 2006]
- 110 µmol/min/mg; Elizabethkingia meningoseptica, Aeromonas sobria [Rossolini 1998, Walsh 1996]
- 12.5 µmol/min/mg (substrate benzylpenicillin, 30°C, pH not specified in the publication); Acinetobacter bereziniae [Bonnin 2012]
- 1296 µmol/min/mg; Escherichia coli [Ben-Mahrez 1999]
- 13 µmol/min/mg (enzyme OXA1); Escherichia coli [Ledent 1993]
- 13.67 µmol/min/mg (after 37.97fold purification); Neisseria gonorrhoeae [de Castillo 2006]
- 134.3 µmol/min/mg; Enterobacter cloacae [Ross 1973]
- 163 µmol/min/mg; Klebsiella aerogenes [Ross 1973]
- 1650 µmol/min/mg; Serratia fonticola [Peduzzi 1997]
- 190 µmol/min/mg; Morganella morganii [Fujii-Kuriyama 1977]
- 19000 µmol/min/mg (pH 7.0, 25°C); Bacillus anthracis [Schlesinger 2011]
- 198 µmol/min/mg; Streptomyces sp. [Johnson 1975]
- 20.5 µmol/min/mg; Janthinobacterium lividum [Docquier 2004]
- 2094 µmol/min/mg; Psychrobacter immobilis [Feller 1997]
- 2240 µmol/min/mg; Enterobacter cloacae [Mariotte-Boyer 1996]
- 240 µmol/min/mg (nitrocefin, non-fusion protein); Bacteroides fragilis [Toney 1997]
- 243 µmol/min/mg (substrate penicillin G, beta-lactamase A); Staphylococcus aureus [Zygmunt 1992]
- 2430 µmol/min/mg; Streptomyces cacaoi [Ogawara 1981]
- 2475 µmol/min/mg (purified recombinant enzyme); [Haemophilus] ducreyi [Lawung 2001]
- 250 µmol/min/mg (enzyme OXA2); Escherichia coli [Ledent 1993]
- 252 µmol/min/mg (substrate penicillin G, beta-lactamase B); Staphylococcus aureus [Zygmunt 1992]
- 26 µmol/min/mg; Enterobacter cloacae [Gacar 2005]
- 260 µmol/min/mg (benzylpenicillin); Bacteroides fragilis [Toney 1997]
- 264 µmol/min/mg; Pseudomonas aeruginosa [Furth 1975]
- 30 µmol/min/mg (nitrocefin); Bacteroides fragilis [Toney 1997]
- 33 µmol/min/mg; Streptomyces albus [Johnson 1975]
- 364 µmol/min/mg (substrate penicillin G, beta-lactamase C); Staphylococcus aureus [Zygmunt 1992]
- 388 µmol/min/mg; Citrobacter freundii [Tajima 1980]
- 4.8 µmol/min/mg (with 1 mM ampicillin as substrate, at 30°C); Fusobacterium nucleatum [Voha 2006]
- 41 µmol/min/mg (enzyme PSE2); Escherichia coli [Ledent 1993]
- 46200 µmol/min/mg (after a 6.3fold purification, the yield is 16.8% and the preparation have a purity above 99%); Pseudomonas putida [Koh 2008]
- 49.7 µmol/min/mg; Pseudomonas aeruginosa [Murata 1981]

References:
[Murata 1981] Murata, T.; Minami, S.; Yasuda, K.; Iyobe, S.; Inoue, M.; Mitsuhashi, S. Purification and properties of cephalosporinase from Pseudomonas aeruginosa (1981), J. Antibiot., 9, 1164-1170.
[Tajima 1980] Tajima, M.; Takenouchi, Y.; Sugawara, S.; Inoue, M.; Mitsuhashi, S. Purification and properties of chromosomally mediated beta-lactamase from Citrobacter freundii GN7391 (1980), J. Gen. Microbiol., 121, 449-456.
[Ogawara 1981] Ogawara, H.; Mantoku, A.; Shimada, S. beta-Lactamase from Streptomyces cacaoi. Purification and properties (1981), J. Biol. Chem., 256, 2649-2655.
[Fujii-Kuriyama 1977] Fujii-Kuriyama, Y.; Yamamoto, M.; Sugawara, S. Purification and properties of beta-lactamase from Proteus morganii (1977), J. Bacteriol., 131, 726-734.
[Johnson 1975] Johnson, K.; Duez, C.; Frere, J.M.; Ghuysen, J.M. beta-Lactamases (Actinomycetes species) (1975), Methods Enzymol., 43, 687-698.
[Furth 1975] Furth, A.J. Purification and properties of a constitutive beta-lactamase from Pseudomonas aeruginosa strain Dalgleish (1975), Biochim. Biophys. Acta, 377, 431-443.
[Ross 1973] Ross, G.W.; Boulton, M.G. Purification of beta-lactamases on QAE-sephadex (1973), Biochim. Biophys. Acta, 309, 430-439.
[Ben-Mahrez 1999] Ben-Mahrez, K.; Limam, F.; Bellaaj, A.; Rejiba, S.; Ben-Hamouda, T.; Alfeddy, N.; Belhadj, C.; Belhadj, O. Purification and biochemical properties of beta-lactamase from Escherichia coli (1999), J. Toxicol. Toxin Rev., 18, 221-228.
[Rossolini 1998] Rossolini, G.M.; Franceschini, N.; Riccio, M.L.; Mercuri, P.S.; Perilli, M.; Galleni, M.; Frere, J.M.; Amicosante,G. Characterisation and sequence of the Chryseobacterium (flavobacterium) meningosepticum carbapenemase: a new molecular class B beta-lactamase showing a broad substrate profile (1998), Biochem. J., 332, 145-152.
[Peduzzi 1997] Peduzzi, J.; Farzaneh, S.; Reynaud, A.; Barthelemy, M.; Labia, R. Characterization and amino acid sequence analysis of a new oxyimino cephalosporin-hydrolysing class A beta-lactamase from Serratia fonticolc CUV (1997), Biochim. Biophys. Acta, 1341, 58-70.
[Toney 1997] Toney, J.H.; Wu, J.K.; Overbye, K.M.; Thompson, C.M.; Pompliano, D.L. High-yield expression, purification, and characterization of active, soluble Bacteroides fragilis metallo-beta-lactamase, CcrA (1997), Protein Expr. Purif., 9, 355-362.
[Feller 1997] Feller, G.; Zekhnini, Z.; Lamotte-Brasseur, J.; Gerday, C. Enzymes from cold-adapted microorganisms: the class C beta-lactamase from antarctic psychrophile Psychrobacter immobilis A5 (1997), Eur. J. Biochem., 244, 186-191.
[Mariotte-Boyer 1996] Mariotte-Boyer, S.; Nicolas-Chanoine, M.H.; Labia, R. A kinetic study of NMC-A beta-lactamase, an Ambler class A carbapenemase also hydrolysing cephamycins (1996), FEMS Microbiol. Lett., 143, 29-33.
[Walsh 1996] Walsh, T.R.; Gamblin, S.; Emery, D.; McGowan, A.P.; Bennett, P.M. Enzyme kinetics and biochemical analysis of ImiS, the metallo-beta-lactamase from Aeromonas sobria 163a (1996), J. Antimicrob. Chemother., 37, 423-431.
[Ledent 1993] Ledent, P.; Raquet, X.; Joris, B.; Van Beeumen, J.; Frere, J.M. A comparative study of beta-lactamases (1993), Biochem. J., 292, 439-443.
[Zygmunt 1992] Zygmunt, D.J.; Stratton, C.W.; Kernodle, D.S. Characterization of four beta-lactamases produced by Straphylococcus aureus (1992), Antimicrob. Agents Chemother., 36, 440-445.
[Lawung 2001] Lawung, R.; Prachayasittikul, V.; Bulow, L. Purification and characterization of a beta-lactamase from Haemophilus ducreyi in Escherichia coli (2001), Protein Expr. Purif., 23, 151-158.
[Beceiro 2004] Beceiro, A.; Dominguez, L.; Ribera, A.; Vila, J.; Molina, F.; Villanueva, R.; Eiros, J.M.; Bou, G. Molecular characterization of the gene encoding a new AmpC beta-lactamase in a clinical strain of acinetobacter genomic species 3 (2004), Antimicrob. Agents Chemother., 48, 1374-1378.
[Docquier 2004] Docquier, J.D.; Lopizzo, T.; Liberatori, S.; Prenna, M.; Thaller, M.C.; Frere, J.M.; Rossolini, G.M. Biochemical characterization of the THIN-B metallo-beta-lactamase of Janthinobacterium lividum (2004), Antimicrob. Agents Chemother., 48, 4778-4783.
[Gacar 2005] Gacar, G.G.; Midilli, K.; Kolayli, F.; Ergen, K.; Gundes, S.; Hosoglu, S.; Karadenizli, A.; Vahaboglu, H. Genetic and enzymatic properties of metallo-beta-lactamase VIM-5 from a clinical isolate of Enterobacter cloacae (2005), Antimicrob. Agents Chemother., 49, 4400-4403.
[Voha 2006] Voha, C.; Docquier, J.D.; Rossolini, G.M.; Fosse, T. Genetic and biochemical characterization of FUS-1 (OXA-85), a narrow-spectrum class D beta-lactamase from Fusobacterium nucleatum subsp. polymorphum (2006), Antimicrob. Agents Chemother., 50, 2673-2679.
[Girlich 2007] Girlich, D. ; Leclercq, R. ; Naas, T.; Nordmanni, P. Molecular and biochemical characterization of the chromosome-encoded class A beta-lactamase BCL-1 from Bacillus clausii (2007), Antimicrob. Agents Chemother., 51, 4009-4014.
[Beceiro 2007] Beceiro, A.; Perez-Llarena, F.-J.; Perez, A.; Tomas, M.; Fernandez, A.; Mallo, S.; Villanueva, R.; Bou, G. Molecular characterization of the gene encoding a new AmpC beta-lactamase in Acinetobacter baylyi (2007), J. Antimicrob. Chemother., 59, 996-1000.
[de Castillo 2006] de Castillo, M.C.; Islas, M.I.; de Nader, O.M.; de Ruiz-Holgado, A.P. Purification and characterization of beta-lactamase from Neisseria gonorrhoeae from clinical samples (2006), Rev. Latinoam. Microbiol., 43, 70-75.
[Koh 2008] Koh, T.H.; Yamaguchi, K.; Ishii, Y. Characterisation of the metallo-beta-lactamase VIM-6 and its genetic support (2008), Int. J. Antimicrob. Agents, 32, 446-449.
[Drawz 2010] Drawz, S.M.; Bethel, C.R.; Doppalapudi, V.R.; Sheri, A.; Pagadala, S.R.; Hujer, A.M.; Skalweit, M.J.; Anderson, V.E.; Chen, S.G.; Buynak, J.D.; Bonomo, R.A. Penicillin sulfone inhibitors of class D beta-lactamases (2010), Antimicrob. Agents Chemother., 54, 1414-1424.
[De Luca 2010] De Luca, F.; Giraud-Morin, C.; Rossolini, G.M.; Docquier, J.D.; Fosse, T. Genetic and biochemical characterization of TRU-1, the endogenous class C beta-lactamase from Aeromonas enteropelogenes (2010), Antimicrob. Agents Chemother., 54, 1547-1554.
[Papp-Wallace 2010] Papp-Wallace, K.M.; Taracila, M.; Hornick, J.M.; Hujer, A.M.; Hujer, K.M.; Distler, A.M.; Endimiani, A.; Bonomo, R.A. Substrate selectivity and a novel role in inhibitor discrimination by residue 237 in the KPC-2 beta-lactamase (2010), Antimicrob. Agents Chemother., 54, 2867-2877.
[Doublet 2010] Doublet, B.; Robin, F.; Casin, I.; Fabre, L.; Le Fleche, A.; Bonnet, R.; Weill, F.X. Molecular and biochemical characterization of the natural chromosome-encoded class A beta-lactamase from Pseudomonas luteola (2010), Antimicrob. Agents Chemother., 54, 45-51.
[Baurin 2009] Baurin, S.; Vercheval, L.; Bouillenne, F.; Falzone, C.; Brans, A.; Jacquamet, L.; Ferrer, J.L.; Sauvage, E.; Dehareng, D.; Frere, J.M.; Charlier, P.; Galleni, M.; Kerff, F. Critical role of tryptophan 154 for the activity and stability of class D beta-lactamases (2009), Biochemistry, 48, 11252-11263.
[Drawz 2009] Drawz, S.M.; Bethel, C.R.; Hujer, K.M.; Hurless, K.N.; Distler, A.M.; Caselli, E.; Prati, F.; Bonomo, R.A. The role of a second-shell residue in modifying substrate and inhibitor interactions in the SHV beta-lactamase: a study of ambler position Asn276 (2009), Biochemistry, 48, 4557-4566.
[Ganta 2009] Ganta, S.R.; Perumal, S.; Pagadala, S.R.; Samuelsen, O.; Spencer, J.; Pratt, R.F.; Buynak, J.D. Approaches to the simultaneous inactivation of metallo- and serine-beta-lactamases (2009), Bioorg. Med. Chem. Lett., 19, 1618-1622.
[Docquier 2009] Docquier, J.D.; Calderone, V.; De Luca, F.; Benvenuti, M.; Giuliani, F.; Bellucci, L.; Tafi, A.; Nordmann, P.; Botta, M.; Rossolini, G.M.; Mangani, S. Crystal structure of the OXA-48 beta-lactamase reveals mechanistic diversity among class D carbapenemases (2009), Chem. Biol., 16, 540-547.
[Brown 2009] Brown, N.G.; Shanker, S.; Prasad, B.V.; Palzkill, T. Structural and biochemical evidence that a TEM-1 beta-lactamase N170G active site mutant acts via substrate-assisted catalysis (2009), J. Biol. Chem., 284, 33703-33712.
[De Wals 2009] De Wals, P.Y.; Doucet, N.; Pelletier, J.N. High tolerance to simultaneous active-site mutations in TEM-1 beta-lactamase: Distinct mutational paths provide more generalized beta-lactam recognition (2009), Protein Sci., 18, 147-160.
[Lassaux 2011] Lassaux, P.; Traore, D.A.; Loisel, E.; Favier, A.; Docquier, J.D.; Sohier, J.S.; Laurent, C.; Bebrone, C.; Frere, J.M.; Ferrer, J.L.; Galleni, M. Biochemical and structural characterization of the subclass B1 metallo-beta-lactamase VIM-4 (2011), Antimicrob. Agents Chemother., 55, 1248-1255.
[Borgianni 2011] Borgianni, L.; Prandi, S.; Salden, L.; Santella, G.; Hanson, N.D.; Rossolini, G.M.; Docquier, J.D. Genetic context and biochemical characterization of the IMP-18 metallo-beta-lactamase identified in a Pseudomonas aeruginosa isolate from the United States (2011), Antimicrob. Agents Chemother., 55, 140-145.
[Santella 2011] Santella, G.; Docquier, J.D.; Gutkind, G.; Rossolini, G.M.; Radice, M. Purification and biochemical characterization of IMP-13 metallo-beta-lactamase (2011), Antimicrob. Agents Chemother., 55, 399-401.
[Fonseca 2011] Fonseca, F.; Arthur, C.J.; Bromley, E.H.; Samyn, B.; Moerman, P.; Saavedra, M.J.; Correia, A.; Spencer, J. Biochemical characterization of Sfh-I, a subclass B2 metallo-beta-lactamase from Serratia fonticola UTAD54 (2011), Antimicrob. Agents Chemother., 55, 5392-5395.
[Lee 2011] Lee, K.; Yum, J.H.; Yong, D.; Jeong, S.H.; Rossolini, G.M.; Docquier, J.D.; Chong, Y. Biochemical characterization of the TEM-107 extended-spectrum beta-lactamase in a Klebsiella pneumoniae isolate from South Korea (2011), Antimicrob. Agents Chemother., 55, 5930-5932.
[El Salabi 2012] El Salabi, A.; Borra, P.S.; Toleman, M.A.; Samuelsen, O.; Walsh, T.R. Genetic and biochemical characterization of a novel metallo-beta-lactamase, TMB-1, from an Achromobacter xylosoxidans strain isolated in Tripoli, Libya (2012), Antimicrob. Agents Chemother., 56, 2241-2245.
[Bonnin 2012] Bonnin, R.A.; Ocampo-Sosa, A.A.; Poirel, L.; Guet-Revillet, H.; Nordmann, P. Biochemical and genetic characterization of carbapenem-hydrolyzing beta-lactamase OXA-229 from Acinetobacter bereziniae (2012), Antimicrob. Agents Chemother., 56, 3923-3927.
[Pelto 2010] Pelto, R.B.; Pratt, R.F. Serendipitous discovery of alpha-hydroxyalkyl esters as beta-lactamase substrates (2010), Biochemistry, 49, 10496-10506.
[Adediran 2010] Adediran, S.; Cabaret, D.; Lohier, J.; Wakselman, M.; Pratt, R. Substituted aryl malonamates as new serine beta-lactamase substrates: structure-activity studies (2010), Bioorg. Med. Chem., 18, 282-291.
[Schlesinger 2011] Schlesinger, S.R.; Kim, S.G.; Lee, J.S.; Kim, S.K. Purification development and characterization of the zinc-dependent metallo-beta-lactamase from Bacillus anthracis (2011), Biotechnol. Lett., 33, 1417-1422.
[Wong 2011] Wong, W.T.; Chan, K.C.; So, P.K.; Yap, H.K.; Chung, W.H.; Leung, Y.C.; Wong, K.Y.; Zhao, Y. Increased structural flexibility at the active site of a fluorophore-conjugated beta-lactamase distinctively impacts its binding toward diverse cephalosporin antibiotics (2011), J. Biol. Chem., 286, 31771-31780.
[Mathieu 2010] Mathieu, V.; Fastrez, J.; Soumillion, P. Engineering allosteric regulation into the hinge region of a circularly permuted TEM-1 beta-lactamase (2010), Protein Eng. Des. Sel., 23, 699-709.
[Borgianni 2015] Borgianni, L.; De Luca, F.; Thaller, M.C.; Chong, Y.; Rossolini, G.M.; Docquier, J.D. Biochemical characterization of the POM-1 metallo-beta-lactamase from Pseudomonas otitidis (2015), Antimicrob. Agents Chemother., 59, 1755-1758.
[Makena 2015] Makena, A.; Brem, J.; Pfeffer, I.; Geffen, R.E.; Wilkins, S.E.; Tarhonskaya, H.; Flashman, E.; Phee, L.M.; Wareham, D.W.; Schofield, C.J. Biochemical characterization of New Delhi metallo-beta-lactamase variants reveals differences in protein stability (2015), J. Antimicrob. Chemother., 70, 463-469.
[Kristiansen 2015] Kristiansen, A.; Grgic, M.; Altermark, B.; Leiros, I. Properties and distribution of a metallo-beta-lactamase (ALI-1) from the fish pathogen Aliivibrio salmonicida LFI1238 (2015), J. Antimicrob. Chemother., 70, 766-772.
[Kumar 2018] Kumar, G.; Biswal, S.; Nathan, S.; Ghosh, A.S. Glutamate residues at positions 162 and 164 influence the beta-lactamase activity of SHV-14 obtained from Klebsiella pneumoniae (2018), FEMS Microbiol. Lett., 365, fnx259 .
[Bansal 2017] Bansal, A.; Kar, D.; Pandey, S.D.; Matcha, A.; Kumar, N.G.; Nathan, S.; Ghosh, A.S. A tyrosine residue along with a glutamic acid of the omega-like loop governs the beta-lactamase activity of MSMEG_4455 in Mycobacterium smegmatis (2017), Protein J., 36, 220-227 .